Relations of Homo sapiens CMP-N-acetyl-beta-neuraminate(2-) in Recon X, through Pathway Commons
Pathway Commons derived these pairs by rule from the database's reactions. Any PMIDs belong to those reactions, and may not test the pair.

CMP-N-acetyl-beta-neuraminate(2-) is produced from CMP-N-glycoloyl-beta-neuraminate(2-) [PMID 1964451, 2249689, 8112313, 10052592, 11211935]; CTP(4-) [PMID 9689047, 11602804]; N-acetylneuraminate [PMID 9689047, 11602804].
CMP-N-acetyl-beta-neuraminate(2-) is used to produce CMP-N-glycoloyl-beta-neuraminate(2-) [PMID 1964451, 2249689, 8112313, 10052592, 11211935]; N-acetylneuraminyl-(2->8)-N-acetylneuraminyl-(2->8)-N-acetylneuraminyl-(2->3)-beta-D-galactosyl-(1->4)-beta-D-glucosyl-(1<->1')-N-acylsphingosine [PMID 9199191]; alpha-D-Gal-(1->3)-beta-D-Gal-(1->4)-beta-D-GlcNAc-(1->3)-beta-D-Gal-(1->4)-beta-D-Glc-(1<->1')-Cer [PMID 8333853]; alpha-N-acetylneuraminosyl-(2->3)-beta-D-galactosyl-(1->3)-N-acetyl-beta-D-galactosaminyl-(1->4)-[alpha-N-acetylneuraminosyl-(2->3)]-beta-D-galactosyl-(1->4)-beta-D-glucosyl-(1<->1')-N-acylsphingosine(2-) [PMID 9266697]; alpha-N-acetylneuraminosyl-(2->3)-beta-D-galactosyl-(1->4)-beta-D-glucosyl-(1<->1')-N-acylsphingosine(1-) [PMID 9822625, 10764824, 11030748, 16934889, 23290777, 34917767 and 1 more]; alpha-N-acetylneuraminyl-(2->3)-beta-D-galactosyl-(1->3)-N-acetyl-alpha-D-galactosaminyl group [PMID 8027041, 10504389]; alpha-Neu5Ac-(2->3)-beta-D-Gal-(1->3)-[alpha-Neu5Ac-(2->6)]-beta-D-GalNAc-(1->4)-[alpha-Neu5Ac-(2->3)]-beta-D-Gal-(1->4)-beta-D-Glc-(1<->1')-Cer; alpha-Neu5Ac-(2->3)-beta-D-Gal-(1->3)-[alpha-Neu5Ac-(2->6)]-beta-D-GalNAc-(1->4)-[alpha-Neu5Ac-(2->8)-alpha-Neu5Ac-(2->3)]-beta-D-Gal-(1->4)-beta-D-Glc-(1<->1')-Cer; alpha-Neu5Ac-(2->3)-beta-D-Gal-(1->3)-beta-D-GalNAc-(1->4)-[alpha-Neu5Ac-(2->8)-alpha-Neu5Ac-(2->3)]-beta-D-Gal-(1->4)-beta-D-Glc-(1<->1')-Cer [PMID 9266697]; alpha-Neu5Ac-(2->3)-beta-D-Gal-(1->3)-beta-D-GalNAc-(1->4)-beta-D-Gal-(1->4)-beta-D-Glc-(1<->1')-Cer [PMID 9266697]; alpha-Neu5Ac-(2->3)-beta-D-Gal-(1->4)-beta-D-GlcNAc-(1->3)-beta-D-Gal-(1->4)-beta-D-GlcNAc-(1->3)-beta-D-Gal-(1->4)-beta-D-Glc-(1<->1')-Cer [PMID 10206952]; alpha-Neu5Ac-(2->8)-alpha-Neu5Ac-(2->3)-beta-Gal-(1->3)-beta-GalNAc-(1->4)-[alpha-Neu5Ac-(2->3)]-beta-Gal-(1->4)-beta-Glc-(1<->1')-Cer [PMID 9199191]; alpha-Neu5Ac-(2->8)-alpha-Neu5Ac-(2->3)-beta-Gal-(1->3)-beta-GalNAc-(1->4)-beta-Gal-(1->4)-beta-Glc-(1<->1')-Cer [PMID 9199191]; alpha-Neu5Ac-(2->8)-alpha-Neu5Ac-(2->3)-beta-Gal-D-(1->3)-beta-D-GalNAc-(1->4)-[alpha-Neu5Ac-(2->8)-alpha-Neu5Ac-(2->3)]-beta-D-Gal-(1->4)-beta-D-Glc-(1<->1')-Cer [PMID 9199191]; alpha-Neu5NAc-(2->8)-alpha-Neu5NAc-(2->3)-beta-D-Gal-(1->4)-beta-D-Glc-(1<->1')-Cer [PMID 9199191]; alpha-Neup5Ac-(2->3)-beta-D-Galp-(1->3)-beta-D-GalpNAc-(1->4)-[alpha-Neup5Ac-(2->8)-alpha-Neup5Ac-(2->8)-alpha-Neup5Ac-(2->3)]-beta-D-Galp-(1->4)-beta-D-Glcp-(1<->1')-Cer; alpha-Neup5NAc-(2->3)-beta-D-Galp-(1->4)-beta-D-GlcpNAc-(1->3)-beta-D-Galp-(1->4)-beta-D-Glcp-(1<->1')-Cer [PMID 10206952]; cytidine 5'-monophosphate(2-) [PMID 2373995, 7559389, 7901202, 8027041, 8288606, 8333853 and 36 more].
CMP-N-acetyl-beta-neuraminate(2-) reacts with Tn antigen; alpha-N-acetylneuraminosyl-(2->3)-[beta-D-galactosyl-(1->3)-N-acetyl-beta-D-galactosaminyl-(1->4)]-beta-D-galactosyl-(1->4)-beta-D-glucosyl-(1<->1')-N-acylsphingosine [PMID 9266697]; alpha-N-acetylneuraminosyl-(2->3)-beta-D-galactosyl-(1->3)-N-acetyl-beta-D-galactosaminyl-(1->4)-[alpha-N-acetylneuraminosyl-(2->3)]-beta-D-galactosyl-(1->4)-beta-D-glucosyl-(1<->1')-N-acylsphingosine(2-) [PMID 8910600, 9199191, 34982351]; alpha-N-acetylneuraminosyl-(2->3)-beta-D-galactosyl-(1->4)-beta-D-glucosyl-(1<->1')-N-acylsphingosine(1-) [PMID 9199191]; alpha-N-acetylneuraminyl-(2->3)-beta-D-galactosyl-(1->3)-N-acetyl-alpha-D-galactosaminyl group [PMID 10536037]; alpha-Neu5Ac-(2->3)-beta-D-Gal-(1->3)-[alpha-Neu5Ac-(2->6)]-beta-D-GalNAc-(1->4)-[alpha-Neu5Ac-(2->3)]-beta-D-Gal-(1->4)-beta-D-Glc-(1<->1')-Cer; alpha-Neu5Ac-(2->3)-beta-D-Gal-(1->3)-beta-D-GalNAc-(1->4)-[alpha-Neu5Ac-(2->8)-alpha-Neu5Ac-(2->3)]-beta-D-Gal-(1->4)-beta-D-Glc-(1<->1')-Cer [PMID 9199191]; alpha-Neu5Ac-(2->3)-beta-D-Gal-(1->3)-beta-D-GalNAc-(1->4)-beta-D-Gal-(1->4)-beta-D-Glc-(1<->1')-Cer [PMID 9199191]; alpha-Neu5NAc-(2->8)-alpha-Neu5NAc-(2->3)-beta-D-Gal-(1->4)-beta-D-Glc-(1<->1')-Cer [PMID 9199191]; alpha-Neup5Ac-(2->3)-beta-D-Galp-(1->3)-beta-D-GalpNAc-(1->4)-[alpha-Neup5Ac-(2->8)-alpha-Neup5Ac-(2->8)-alpha-Neup5Ac-(2->3)]-beta-D-Galp-(1->4)-beta-D-Glcp-(1<->1')-Cer [PMID 9199191]; alpha-Neup5NAc-(2->3)-beta-D-Galp-(1->4)-beta-D-GlcpNAc-(1->3)-beta-D-Galp-(1->4)-beta-D-Glcp-(1<->1')-Cer [PMID 9199191]; beta-D-Gal-(1->3)-[alpha-Neu5Ac-(2->6)]-D-GalNAc-(1->4)-beta-D-Gal-(1->4)-beta-D-Glc-(1<->1')-Cer; beta-D-Gal-(1->3)-beta-D-GalNAc-(1->4)-[alpha-Neu5Ac-(2->8)-alpha-Neu5Ac-(2->3)]-beta-D-Gal-(1->4)-beta-D-Glc-(1<->1')-Cer [PMID 9266697]; beta-D-Galp-(1->3)-beta-D-GalpNAc-(1->3)-alpha-D-Galp-(1->4)-beta-D-Galp-(1->4)-beta-D-Glcp-(1<->1')-Cer [PMID 9266697]; beta-D-galactosyl-(1->3)-N-acetyl-D-galactosaminyl group [PMID 8027041, 10504389]; beta-D-galactosyl-(1->4)-N-acetyl-beta-D-glucosaminyl-(1->3)-beta-D-galactosyl-(1->4)-beta-D-glucosylceramide [PMID 10206952]; beta-D-galactosyl-1,3-(N-acetyl-beta-D-glucosaminyl-1,6)-N-acetyl-D-galactosaminyl group [PMID 7901202, 8027041, 8288606, 8920913, 10504389]; beta-Gal-(1->3)-beta-GalNAc-(1->4)-[alpha-Neu5Ac-(2->8)-alpha-Neu5Ac-(2->8)-alpha-Neu5Ac-(2->3)]-beta-Gal-(1->4)-beta-Glc-(1<->1')-Cer; ganciclovir; gibberellin A1(1-) [PMID 9266697]; poly(N-acetyllactosamine) [PMID 10206952].